WDR45 (WD repeat domain 45)
Signalling relations curated in SPIKE. Organism: Homo sapiens.

Interacts with: ATG2A (IP) [PMID 20562859]; ATG2B (IP) [PMID 20562859]